Biosynthesis of secondary metabolites in Sungouiella intermedia (part 1 of 4)
Subsystem of sintGEM, a genome-scale metabolic model of Sungouiella intermedia. It holds 587 reactions and 231 genes.

reaction | equation | compartment | EC | gene rule | PMID
r_0019: 2-dehydropantoate 2-reductase | 2-dehydropantoate + H+ + NADPH -> (R)-pantoate + NADP(+) | cytoplasm | 1.1.1.169 | YHR063C [Seq_865] | -
r_0843: pantothenate synthase | (R)-pantoate + ATP + beta-alanine -> (R)-pantothenate + AMP + diphosphate + H+ | cytoplasm | 6.3.2.1 | YER013W [Seq_1967] or YER013W [Seq_2433] or YER013W [Seq_4474] or YER013W [Seq_782] or YER013W [Seq_980] | -
r_0173: aldehyde dehydrogenase (acetaldehyde, NADP) | acetaldehyde + H2O + NADP(+) -> acetate + 2 H+ + NADPH | cytoplasm | 1.2.1.4 | YER073W [Seq_3997] | 15256563
r_0112: acetyl-CoA synthetase | acetate + ATP + CoA -> acetyl-CoA + AMP + diphosphate | cytoplasm | 6.2.1.1 | YAL054C [Seq_5400] or YAL054C [Seq_924] | 8910545
r_0024: 2-isopropylmalate synthase | 3-methyl-2-oxobutanoate + acetyl-CoA + H2O -> 2-isopropylmalate + CoA + H+ | cytoplasm | 2.3.3.13 | YNL104C [Seq_1942] or YNL104C [Seq_2712] | 6090272
r_0023: 2-isopropylmalate hydratase | 2-isopropylmaleic acid + H2O <-> 2-isopropylmalate | cytoplasm | 4.2.1.33 | YGL009C [Seq_4343] | 3071717
r_0103: acetyl-CoA C-acetyltransferase | 2 acetyl-CoA <-> acetoacetyl-CoA + CoA | cytoplasm | 2.3.1.9 | YPL028W [Seq_639] | -
r_0559: hydroxymethylglutaryl CoA synthase | acetoacetyl-CoA + acetyl-CoA + H2O -> 3-hydroxy-3-methylglutaryl-CoA + CoA + H+ | cytoplasm | 2.3.3.10 | YML126C [Seq_3494] | -
r_0558: hydroxymethylglutaryl CoA reductase | 3-hydroxy-3-methylglutaryl-CoA + 2 H+ + 2 NADPH -> (R)-mevalonate + CoA + 2 NADP(+) | cytoplasm | 1.1.1.34 | YML075C [Seq_4234] | -
r_0735: mevalonate kinase (atp) | (R)-mevalonate + ATP -> (R)-5-phosphomevalonic acid + ADP + H+ | cytoplasm | 2.7.1.36 | YMR208W [Seq_891] | -
r_0904: phosphomevalonate kinase | (R)-5-phosphomevalonic acid + ATP -> (R)-5-diphosphomevalonic acid + ADP | cytoplasm | 2.7.4.2 | YMR220W [Seq_4476] | -
r_0739: mevalonate pyrophoshate decarboxylase | (R)-5-diphosphomevalonic acid + ATP -> ADP + CO2 + isopentenyl diphosphate + phosphate | cytoplasm | 4.1.1.33 | YNR043W [Seq_2640] | -
r_0355: dimethylallyltranstransferase | isopentenyl diphosphate + prenyl diphosphate(3-) -> diphosphate + geranyl diphosphate | cytoplasm | 2.5.1.1, 2.5.1.10 | YJL167W [Seq_3551] | -
r_0462: geranyltranstransferase | geranyl diphosphate + isopentenyl diphosphate -> farnesyl diphosphate + diphosphate | cytoplasm | 2.5.1.1, 2.5.1.10 | YJL167W [Seq_3551] | -
r_0373: farnesyltranstransferase | farnesyl diphosphate + isopentenyl diphosphate -> geranylgeranyl diphosphate + diphosphate | cytoplasm | 2.5.1.-, 2.5.1.1, 2.5.1.10, 2.5.1.29 | YPL069C [Seq_336] | 7665600
r_1012: squalene synthase | 2 farnesyl diphosphate + H+ + NADPH -> 2 diphosphate + NADP(+) + squalene | cytoplasm | 2.5.1.21 | YHR190W [Seq_5517] | -
r_0177: aldehyde dehydrogenase (indole-3-acetaldehyde, NADP) | H2O + indol-3-ylacetaldehyde + NADP(+) -> 2 H+ + indole-3-acetate + NADPH | cytoplasm | 1.2.1.4 | YER073W [Seq_3997] | -
r_0466: glucose 6-phosphate dehydrogenase | D-glucose 6-phosphate + NADP(+) -> 6-O-phosphono-D-glucono-1,5-lactone + H+ + NADPH | cytoplasm | 1.1.1.49 | YNL241C [Seq_5467] | 2269430
r_0091: 6-phosphogluconolactonase | 6-O-phosphono-D-glucono-1,5-lactone + H2O -> 6-phospho-D-gluconate + H+ | cytoplasm | 3.1.1.31 | YGR248W [Seq_4019] | 14454532
r_0889: phosphogluconate dehydrogenase | 6-phospho-D-gluconate + NADP(+) -> CO2 + D-ribulose 5-phosphate + NADPH | cytoplasm | 1.1.1.44 | YGR256W [Seq_533] | 24626
r_0038: 3,4-dihydroxy-2-butanone-4-phosphate synthase | D-ribulose 5-phosphate -> 2-hydroxy-3-oxobutyl phosphate + formate + H+ | cytoplasm | 4.1.99.12 | YDR487C [Seq_448] | 12595523
r_0967: riboflavin synthase | 2-hydroxy-3-oxobutyl phosphate + 5-amino-6-(D-ribitylamino)uracil -> 6,7-dimethyl-8-(1-D-ribityl)lumazine + 2 H2O + phosphate | cytoplasm | 2.5.1.78 | YOL143C [Seq_3985] | -
r_0968: riboflavin synthase | 2 6,7-dimethyl-8-(1-D-ribityl)lumazine -> 5-amino-6-(D-ribitylamino)uracil + riboflavin | cytoplasm | 2.5.1.9 | YBR256C [Seq_1337] | -
r_0965: riboflavin kinase | ATP + riboflavin -> ADP + FMN + H+ | cytoplasm | 2.7.1.26 | YDR236C [Seq_4779] | -
r_0440: FMN adenylyltransferase | ATP + FMN + H+ -> diphosphate + FAD | cytoplasm | 2.7.7.2 | YDL045C [Seq_2282] | -
r_0982: ribose-5-phosphate isomerase | D-ribulose 5-phosphate <-> ribose-5-phosphate | cytoplasm | 5.3.1.6 | YOR095C [Seq_2675] | 9763699
r_0907: phosphopentomutase | alpha-D-ribose 1-phosphate(2-) <-> ribose-5-phosphate | cytoplasm | 5.4.2.2, 5.4.2.7 | YKL127W [Seq_2860] or YMR278W [Seq_90] | -
r_0916: phosphoribosylpyrophosphate synthetase | ATP + ribose-5-phosphate -> AMP + H+ + PRPP | cytoplasm | 2.7.6.1 | (YKL181W [Seq_356] and YBL068W [Seq_5193]) or (YKL181W [Seq_356] and YHL011C [Seq_2613]) or (YBL068W [Seq_5193] and YOL061W [Seq_957]) | 10212224
r_0202: anthranilate phosphoribosyltransferase | anthranilate + PRPP -> diphosphate + N-(5-phospho-beta-D-ribosyl)anthranilate | cytoplasm | 2.4.2.18 | YDR354W [Seq_4247] | -
r_0913: phosphoribosylanthranilate isomerase | N-(5-phospho-beta-D-ribosyl)anthranilate -> 1-(2-carboxyphenylamino)-1-deoxy-D-ribulose 5-phosphate | cytoplasm | 5.3.1.24 | YDR007W [Seq_1771] | 348687
r_0566: indole-3-glycerol-phosphate synthase | 1-(2-carboxyphenylamino)-1-deoxy-D-ribulose 5-phosphate + H+ -> 1-C-(indol-3-yl)glycerol 3-phosphate + CO2 + H2O | cytoplasm | 4.1.1.48, 4.1.3.27 | YKL211C [Seq_5389] | 6323449
r_1055: tryptophan synthase (indoleglycerol phosphate) | 1-C-(indol-3-yl)glycerol 3-phosphate + L-serine -> glyceraldehyde 3-phosphate + H2O + L-tryptophan | cytoplasm | 4.2.1.20 | YGL026C [Seq_571] | 6342605
r_0450: fructose-bisphosphate aldolase | D-fructose 1,6-bisphosphate <-> dihydroxyacetone phosphate + glyceraldehyde 3-phosphate | cytoplasm | 4.1.2.13 | YKL060C [Seq_4943] | 8435847
r_0322: D-fructose 1-phosphate D-glyceraldehyde-3-phosphate-lyase | D-fructose 1-phosphate <-> D-glyceraldehyde + dihydroxyacetone phosphate | cytoplasm | 4.1.2.13 | YKL060C [Seq_4943] | -
r_0491: glycerol-3-phosphate dehydrogenase (NAD) | dihydroxyacetone phosphate + H+ + NADH -> glycerol 3-phosphate + NAD | cytoplasm | 1.1.1.8 | YOL059W [Seq_3266] or YOL059W [Seq_80] | 8196651
r_0990: sedoheptulose 1,7-bisphosphate D-glyceraldehyde-3-phosphate-lyase | sedoheptulose 1,7-bisphosphate <-> D-erythrose 4-phosphate + dihydroxyacetone phosphate | cytoplasm | 4.1.2.13 | YKL060C [Seq_4943] | -
r_0042: 3-deoxy-D-arabino-heptulosonate 7-phosphate synthetase | D-erythrose 4-phosphate + H2O + phosphoenolpyruvate -> 7-phospho-2-dehydro-3-deoxy-D-arabino-heptonic acid + phosphate | cytoplasm | 2.5.1.54 | YBR249C [Seq_4899] or YDR035W [Seq_2417] | 2880280
r_0040: 3-dehydroquinate synthase | 7-phospho-2-dehydro-3-deoxy-D-arabino-heptonic acid -> 3-dehydroquinate + phosphate | cytoplasm | 1.1.1.25, 2.5.1.19, 2.7.1.71, 4.2.1.10, 4.2.3.4 | YDR127W [Seq_1129] | 6355828
r_0039: 3-dehydroquinate dehydratase | 3-dehydroquinate -> 3-dehydroshikimate + H2O | cytoplasm | 1.1.1.25, 2.5.1.19, 2.7.1.71, 4.2.1.10, 4.2.3.4 | YDR127W [Seq_1129] | -
r_0996: shikimate dehydrogenase | 3-dehydroshikimate + H+ + NADPH -> NADP(+) + shikimate | cytoplasm | 1.1.1.25, 2.5.1.19, 2.7.1.71, 4.2.1.10, 4.2.3.4 | YDR127W [Seq_1129] | 6355828
r_0659: isocitrate dehydrogenase (NADP) | isocitrate + NADP(+) -> 2-oxoglutarate + CO2 + NADPH | cytoplasm | 1.1.1.42 | YDL066W [Seq_4931] or YDL066W [Seq_4932] | 9175438
r_0018: 2-aminoadipate transaminase | 2-oxoadipic acid + L-glutamate <-> 2-oxoglutarate + L-2-aminoadipate | cytoplasm | 2.6.1.39, 2.6.1.57, 2.6.1.7 | YER152C [Seq_3845] or YGL202W [Seq_4947] or YJL060W [Seq_650] | 10714900, 19342587
r_0216: aspartate transaminase | 2-oxoglutarate + L-aspartate <-> L-glutamate + oxaloacetate | cytoplasm | 2.6.1.1 | YLR027C [Seq_4704] or YKL106W [Seq_985] | 1859361
r_0469: glutamate decarboxylase | H+ + L-glutamate -> CO2 + gamma-aminobutyrate | cytoplasm | 4.1.1.15 | YMR250W [Seq_783] | 11031268
r_0479: glutamyl-tRNA synthetase | ATP + L-glutamate + tRNA(Glu) -> AMP + diphosphate + Glu-tRNA(Glu) | cytoplasm | 6.1.1.17 | YGL245W [Seq_4520] | -
r_0538: histidinol-phosphate transaminase | 3-(imidazol-4-yl)-2-oxopropyl dihydrogen phosphate + L-glutamate -> 2-oxoglutarate + L-histidinol phosphate | cytoplasm | 2.6.1.9 | YIL116W [Seq_535] | -
r_0472: glutamate synthase (NADH2) | 2-oxoglutarate + H+ + L-glutamine + NADH -> 2 L-glutamate + NAD | cytoplasm | 1.4.1.14 | YDL171C [Seq_224] | 9657994
r_0663: isoleucine transaminase | 2-oxoglutarate + L-isoleucine <-> (S)-3-methyl-2-oxopentanoate + L-glutamate | cytoplasm | 2.6.1.42 | YHR208W [Seq_584] | 8798704
r_0064: 3-methyl-2-oxopentanoate decarboxylase | (S)-3-methyl-2-oxopentanoate + H+ -> 2-methylbutanal + CO2 | cytoplasm | 4.1.1.-, 4.1.1.1, 4.1.1.43, 4.1.1.74 | YDL080C [Seq_3511] or YDL080C [Seq_5169] | 12902239
r_0166: aldehyde dehydrogenase (2-methylbutanol, NAD) | 2-methylbutanal + H+ + NADH -> 2-methylbutanol + NAD | cytoplasm | 1.1.1.-, 1.1.1.1, 1.1.1.284 | YMR083W [Seq_1427] or YMR083W [Seq_4855] or YMR083W [Seq_5413] or YDL168W [Seq_594] | 12702265
r_0168: aldehyde dehydrogenase (2-methylbutanol, NADP) | 2-methylbutanal + H+ + NADPH -> 2-methylbutanol + NADP(+) | cytoplasm | 1.1.1.-, 1.1.1.2 | YOR120W [Seq_1351] or YCR105W [Seq_4456] or YCR105W [Seq_461] or YOR120W [Seq_4948] or YOR120W [Seq_5221] | 12210903, 12423374
r_0939: prephenate dehydrogenase (NADP) | NADP(+) + prephenate -> 3-(4-hydroxyphenyl)pyruvate + CO2 + NADPH | cytoplasm | 1.3.1.13 | YBR166C [Seq_1354] | 2697638
r_1063: tyrosine transaminase | 3-(4-hydroxyphenyl)pyruvate + L-glutamate <-> 2-oxoglutarate + L-tyrosine | cytoplasm | 2.6.1.39, 2.6.1.57 | YGL202W [Seq_4947] | 9491082, 9491083
r_0681: L-erythro-4-hydroxyglutamate:2-oxoglutarate aminotransferase | 2-oxoglutarate + erythro-4-hydroxy-L-glutamic acid -> 4-hydroxy-2-oxoglutarate + L-glutamate | cytoplasm | 2.6.1.1 | YLR027C [Seq_4704] | -
r_0699: leucine transaminase | 2-oxoglutarate + L-leucine <-> 4-methyl-2-oxopentanoate + L-glutamate | cytoplasm | 2.6.1.42 | YHR208W [Seq_584] | 9748245
r_0072: 4-methyl-2-oxopentanoate decarboxylase | 4-methyl-2-oxopentanoate + H+ -> 3-methylbutanal + CO2 | cytoplasm | 4.1.1.- | YDL080C [Seq_3511] or YDL080C [Seq_5169] | 12902239
r_0179: aldehyde dehydrogenase (isoamyl alcohol, NAD) | 3-methylbutanal + H+ + NADH -> isoamylol + NAD | cytoplasm | 1.1.1.-, 1.1.1.1, 1.1.1.284 | YMR083W [Seq_1427] or YMR083W [Seq_4855] or YMR083W [Seq_5413] or YDL168W [Seq_594] | 12702265
r_0181: aldehyde dehydrogenase (isoamyl alcohol, NADP) | 3-methylbutanal + H+ + NADPH -> isoamylol + NADP(+) | cytoplasm | 1.1.1.2 | YCR105W [Seq_4456] or YCR105W [Seq_461] | 11742541, 12423374
r_0851: phenylalanine transaminase | 2-oxoglutarate + L-phenylalanine <-> keto-phenylpyruvate + L-glutamate | cytoplasm | 2.6.1.39, 2.6.1.57 | YGL202W [Seq_4947] | 9491082, 9491083
r_2117: phenylalanine transaminase | L-phenylalanine + pyruvate <-> keto-phenylpyruvate + L-alanine | cytoplasm | 2.6.1.57, 2.6.1.7 | YHR137W [Seq_3641] | 9491082, 9491083
r_2118: tryptophan transaminase | keto-phenylpyruvate + L-tryptophan -> indole-3-pyruvate + L-phenylalanine | cytoplasm | 2.6.1.57, 2.6.1.7 | YHR137W [Seq_3641] | 9491082, 9491083
r_0567: indole-3-pyruvate decarboxylase | H+ + indole-3-pyruvate -> CO2 + indol-3-ylacetaldehyde | cytoplasm | 4.1.1.-, 4.1.1.1, 4.1.1.43, 4.1.1.74 | YDL080C [Seq_3511] or YDL080C [Seq_5169] | 12902239
r_0186: aldehyde dehydrogenase (tryptophol, NAD) | H+ + indol-3-ylacetaldehyde + NADH -> NAD + tryptophol | cytoplasm | 1.1.1.-, 1.1.1.1, 1.1.1.284 | YMR083W [Seq_1427] or YMR083W [Seq_4855] or YMR083W [Seq_5413] or YDL168W [Seq_594] | 12702265
r_0156: alanine glyoxylate aminotransferase | glyoxylate + L-alanine -> L-glycine + pyruvate | cytoplasm | 2.6.1.44 | YFL030W [Seq_3693] | -
r_0502: glycine hydroxymethyltransferase | L-serine + THF <-> 5,10-methylenetetrahydrofolate + H2O + L-glycine | cytoplasm | 2.1.2.1 | YBR263W [Seq_1741] or YBR263W [Seq_2799] | 8852837
r_0914: phosphoribosylglycinamidine synthetase | 5-phosphoribosylamine + ATP + L-glycine -> 5-phospho-ribosyl-glycineamide + ADP + H+ + phosphate | cytoplasm | 6.3.3.1, 6.3.4.13 | YGL234W [Seq_4104] | -
r_0499: glycinamide ribotide transformylase | 10-formyl-THF + 5-phospho-ribosyl-glycineamide -> 5'-phosphoribosyl-N-formylglycineamide + H+ + THF | cytoplasm | 2.1.2.2 | YDR408C [Seq_1029] | -
r_0079: 5'-phosphoribosylformyl glycinamidine synthetase | 5'-phosphoribosyl-N-formylglycineamide + ATP + H2O + L-glutamine -> 5'-phosphoribosyl-N-formylglycineamidine + ADP + H+ + L-glutamate + phosphate | cytoplasm | 6.3.5.3 | YGR061C [Seq_4680] | -
r_0855: phopshoribosylaminoimidazole synthetase | 5'-phosphoribosyl-N-formylglycineamidine + ATP -> 5'-phosphoribosyl-5-aminoimidazole + ADP + 2 H+ + phosphate | cytoplasm | 6.3.3.1, 6.3.4.13 | YGL234W [Seq_4104] | -
r_0911: phosphoribosylaminoimidazole-carboxylase | 5'-phosphoribosyl-5-aminoimidazole + ATP + CO2 + H2O -> ADP + H+ + phosphate + phosphoribosyl-carboxy-aminoimidazole | cytoplasm | 4.1.1.21 | YOR128C [Seq_612] | -
r_0908: phosphoribosyl amino imidazolesuccinocarbozamide synthetase | ATP + L-aspartate + phosphoribosyl-carboxy-aminoimidazole -> 5'-phosphoribosyl-4-(N-succinocarboxamide)-5-aminoimidazole + ADP + H+ + phosphate | cytoplasm | 6.3.2.6 | YAR015W [Seq_3847] | -
r_0151: adenylosuccinate lyase (AICAR) | 5'-phosphoribosyl-4-(N-succinocarboxamide)-5-aminoimidazole -> AICAR + fumarate | cytoplasm | 4.3.2.2 | YLR359W [Seq_5428] | -
r_0912: phosphoribosylaminoimidazolecarboxamide formyltransferase | 10-formyl-THF + AICAR <-> phosphoribosyl-formamido-carboxamide + THF | cytoplasm | 2.1.2.3, 3.5.4.10 | YMR120C [Seq_1054] | -
r_0570: inosine monophosphate cyclohydrolase | phosphoribosyl-formamido-carboxamide <-> H2O + IMP | cytoplasm | 2.1.2.3, 3.5.4.10 | YMR120C [Seq_1054] | -
r_0565: IMP dehydrogenase | H2O + IMP + NAD -> H+ + NADH + xanthosine-5-phosphate | cytoplasm | 1.1.1.205 | YML056C [Seq_192] | 11003640
r_0152: adenylosuccinate lyase | adenylo-succinate <-> AMP + fumarate | cytoplasm | 4.3.2.2 | YLR359W [Seq_5428] | -
r_0207: argininosuccinate lyase | (N(omega)-L-arginino)succinic acid <-> fumarate + L-arginine | cytoplasm | 4.3.2.1 | YHR019C [Seq_1799] or YHR019C [Seq_3591] | -
r_0452: fumarase, cytoplasmic | fumarate + H2O <-> (S)-malate | cytoplasm | 4.2.1.2 | YPL262W [Seq_4963] | 11585823, 20231875
r_0206: arginase | H2O + L-arginine -> ornithine + urea | cytoplasm | 3.5.3.1 | YPL111W [Seq_4807] | -
r_0816: ornithine carbamoyltransferase | carbamoyl phosphate + ornithine -> H+ + L-citrulline + phosphate | cytoplasm | 2.1.3.3 | YJL088W [Seq_3734] | -
r_0208: argininosuccinate synthase | ATP + L-aspartate + L-citrulline <-> (N(omega)-L-arginino)succinic acid + AMP + diphosphate + H+ | cytoplasm | 6.3.4.5 | YOL058W [Seq_269] | 35347
r_0817: ornithine decarboxylase | H+ + ornithine -> CO2 + putrescine | cytoplasm | 4.1.1.17 | YKL184W [Seq_3367] | -
r_0819: ornithine transaminase | 2-oxoglutarate + ornithine -> L-glutamate + L-glutamic 5-semialdehyde | cytoplasm | 2.6.1.13 | YLR438W [Seq_2494] | -
r_0989: saccharopine dehydrogenase (NADP, L-glutamate forming) | H+ + L-allysine + L-glutamate + NADPH -> H2O + L-saccharopine + NADP(+) | cytoplasm | 1.5.1.10 | YNR050C [Seq_3916] | 3123231
r_0988: saccharopine dehydrogenase (NAD, L-lysine forming) | H2O + L-saccharopine + NAD -> 2-oxoglutarate + H+ + L-lysine + NADH | cytoplasm | 1.5.1.7 | YIR034C [Seq_177] | 3928261
r_1056: tryptophan transaminase | 2-oxoglutarate + L-tryptophan -> indole-3-pyruvate + L-glutamate | cytoplasm | 2.6.1.39, 2.6.1.57 | YGL202W [Seq_4947] | 9491082, 9491083
r_1087: valine transaminase | 2-oxoglutarate + L-valine <-> 3-methyl-2-oxobutanoate + L-glutamate | cytoplasm | 2.6.1.42 | YHR208W [Seq_584] | 9748245
r_0062: 3-methyl-2-oxobutanoate decarboxylase | 3-methyl-2-oxobutanoate + H+ -> CO2 + isobutyraldehyde | cytoplasm | 4.1.1.-, 4.1.1.1, 4.1.1.43, 4.1.1.74 | YDL080C [Seq_3511] or YDL080C [Seq_5169] | 12902239
r_0182: aldehyde dehydrogenase (isobutyl alcohol, NAD) | H+ + isobutyraldehyde + NADH -> isobutanol + NAD | cytoplasm | 1.1.1.-, 1.1.1.1, 1.1.1.284 | YMR083W [Seq_1427] or YMR083W [Seq_4855] or YMR083W [Seq_5413] or YDL168W [Seq_594] | 12702265
r_0184: aldehyde dehydrogenase (isobutyl alcohol, NADP) | H+ + isobutyraldehyde + NADPH -> isobutanol + NADP(+) | cytoplasm | 1.1.1.2 | YCR105W [Seq_4456] or YCR105W [Seq_461] | 11742541, 12423374
r_0959: pyruvate decarboxylase | H+ + pyruvate -> acetaldehyde + CO2 | cytoplasm | 4.1.1.-, 4.1.1.1, 4.1.1.43, 4.1.1.74 | YDL080C [Seq_3511] or YDL080C [Seq_5169] | -
r_0095: acetaldehyde condensation | 2 acetaldehyde -> (R)-acetoin | cytoplasm | 4.1.1.-, 4.1.1.1, 4.1.1.43, 4.1.1.74 | YDL080C [Seq_3511] or YDL080C [Seq_5169] | 12902239
r_0960: pyruvate decarboxylase (acetoin-forming) | acetaldehyde + H+ + pyruvate -> (R)-acetoin + CO2 | cytoplasm | 4.1.1.-, 4.1.1.1, 4.1.1.43, 4.1.1.74 | YDL080C [Seq_3511] or YDL080C [Seq_5169] | 12902239
r_2115: alcohol dehydrogenase, (acetaldehyde to ethanol) | acetaldehyde + H+ + NADH -> ethanol + NAD | cytoplasm | 1.1.1.1 | YMR083W [Seq_1427] or YMR083W [Seq_4855] or YMR083W [Seq_5413] | 12499363
r_0163: alcohol dehydrogenase (ethanol to acetaldehyde) | ethanol + NAD -> acetaldehyde + H+ + NADH | cytoplasm | 1.1.1.1 | YMR083W [Seq_1427] or YMR083W [Seq_4855] or YMR083W [Seq_5413] | 12702265
r_2116: acetaldehyde dehydrogenase | acetaldehyde + H2O + NAD -> acetate + H+ + NADH | cytoplasm | 1.2.1.3 | YMR110C [Seq_5250] or YMR170C [Seq_3263] or YER073W [Seq_3997] | -
r_2119: tyrosine transaminase | 3-(4-hydroxyphenyl)pyruvate + L-alanine <-> L-tyrosine + pyruvate | cytoplasm | 2.6.1.57, 2.6.1.7 | YHR137W [Seq_3641] | 9491082, 9491083
r_0537: histidinol-phosphatase | H2O + L-histidinol phosphate -> L-histidinol + phosphate | cytoplasm | 3.1.3.15 | YFR025C [Seq_1633] | -
r_0536: histidinol dehydrogenase | H2O + L-histidinol + 2 NAD -> 3 H+ + L-histidine + 2 NADH | cytoplasm | 1.1.1.23, 3.5.4.19, 3.6.1.31 | YCL030C [Seq_801] | -
r_0884: phosphoenolpyruvate carboxykinase | ATP + oxaloacetate -> ADP + CO2 + phosphoenolpyruvate | cytoplasm | 4.1.1.49 | YKR097W [Seq_2468] | -
r_0065: 3-phosphoshikimate 1-carboxyvinyltransferase | 3-phosphoshikimic acid + phosphoenolpyruvate -> 5-O-(1-carboxyvinyl)-3-phosphoshikimic acid + phosphate | cytoplasm | 1.1.1.25, 2.5.1.19, 2.7.1.71, 4.2.1.10, 4.2.3.4 | YDR127W [Seq_1129] | 6355828
r_0279: chorismate synthase | 5-O-(1-carboxyvinyl)-3-phosphoshikimic acid -> chorismate + phosphate | cytoplasm | 4.2.3.5 | YGL148W [Seq_3477] | 8971708
r_0203: anthranilate synthase | chorismate + L-glutamine -> anthranilate + H+ + L-glutamate + pyruvate | cytoplasm | 4.1.3.27 | YER090W [Seq_4725] and YKL211C [Seq_5389] | 8001582
r_0278: chorismate mutase | chorismate -> prephenate | cytoplasm | 5.4.99.5 | YPR060C [Seq_350] | 3027508
r_0938: prephenate dehydratase | H+ + prephenate -> CO2 + H2O + keto-phenylpyruvate | cytoplasm | 4.2.1.51 | YNL316C [Seq_1656] | 7502583
r_0366: enolase | 2-phospho-D-glyceric acid <-> H2O + phosphoenolpyruvate | cytoplasm | 4.2.1.11 | YPL281C [Seq_118] or Seq_1398 or YPL281C [Seq_766] | 7520111
r_0962: pyruvate kinase | ADP + H+ + phosphoenolpyruvate -> ATP + pyruvate | cytoplasm | 2.7.1.40 | YOR347C [Seq_5168] | 6185493
r_0678: L-aminoadipate-semialdehyde dehydrogenase (NADPH) | ATP + H+ + L-2-aminoadipate + NADPH -> AMP + diphosphate + L-allysine + NADP(+) | cytoplasm | 1.2.1.31, 1.2.1.95, 2.7.8.7 | YBR115C [Seq_1672] and YGL154C [Seq_2013] | 3928261
r_0997: shikimate kinase | ATP + shikimate -> 3-phosphoshikimic acid + ADP + H+ | cytoplasm | 1.1.1.25, 2.5.1.19, 2.7.1.71, 4.2.1.10, 4.2.3.4 | YDR127W [Seq_1129] | 6355828
r_1048: transaldolase | glyceraldehyde 3-phosphate + sedoheptulose 7-phosphate <-> D-erythrose 4-phosphate + D-fructose 6-phosphate | cytoplasm | 2.2.1.2 | YLR354C [Seq_772] | 8300619
r_1050: transketolase 2 | D-erythrose 4-phosphate + D-xylulose 5-phosphate <-> D-fructose 6-phosphate + glyceraldehyde 3-phosphate | cytoplasm | 2.2.1.1 | YBR117C [Seq_4796] or YBR117C [Seq_953] | -
r_0467: glucose-6-phosphate isomerase | D-glucose 6-phosphate <-> D-fructose 6-phosphate | cytoplasm | 5.3.1.9 | YBR196C [Seq_4227] | 8435847
r_0723: mannose-6-phosphate isomerase | D-mannose 6-phosphate <-> D-fructose 6-phosphate | cytoplasm | 5.3.1.8 | YER003C [Seq_2411] | -
r_0886: phosphofructokinase | ATP + D-fructose 6-phosphate -> ADP + D-fructose 1,6-bisphosphate + H+ | cytoplasm | 2.7.1.11 | YGR240C [Seq_1807] or YGR240C [Seq_4965] | 3007939
r_0449: fructose-bisphosphatase | D-fructose 1,6-bisphosphate + H2O -> D-fructose 6-phosphate + phosphate | cytoplasm | 3.1.3.11 | YLR377C [Seq_2122] | -
r_0486: glyceraldehyde-3-phosphate dehydrogenase | glyceraldehyde 3-phosphate + NAD + phosphate <-> 1,3-bisphospho-D-glycerate + H+ + NADH | cytoplasm | 1.2.1.12 | YJR009C [Seq_1373] or YJR009C [Seq_784] | 3905788
r_0356: diphosphoglyceromutase | 1,3-bisphospho-D-glycerate <-> 2,3-bisphospho-D-glyceric acid + H+ | cytoplasm | 5.4.2.11 | YKL152C [Seq_4962] | 6313356
r_0892: phosphoglycerate kinase | 1,3-bisphospho-D-glycerate + ADP <-> 3-phosphonato-D-glycerate(3-) + ATP | cytoplasm | 2.7.2.3 | YCR012W [Seq_1913] | 6347186
r_0893: phosphoglycerate mutase | 3-phosphonato-D-glycerate(3-) <-> 2-phospho-D-glyceric acid | cytoplasm | 5.4.2.11 | YOR283W [Seq_1662] or YKL152C [Seq_4962] | 3033435
r_1049: transketolase 1 | D-xylulose 5-phosphate + ribose-5-phosphate <-> glyceraldehyde 3-phosphate + sedoheptulose 7-phosphate | cytoplasm | 2.2.1.1 | YBR117C [Seq_4796] or YBR117C [Seq_953] | 8268320
r_1054: triose-phosphate isomerase | dihydroxyacetone phosphate <-> glyceraldehyde 3-phosphate | cytoplasm | 5.3.1.1 | YDR050C [Seq_4983] | 6759603
r_0887: phosphofructokinase (s7p) | ATP + sedoheptulose 7-phosphate -> ADP + H+ + sedoheptulose 1,7-bisphosphate | cytoplasm | 2.7.1.11 | YGR240C [Seq_1807] or YGR240C [Seq_4965] | -
r_2126: sedoheptulose bisphosphatase | sedoheptulose 1,7-bisphosphate -> phosphate + sedoheptulose 7-phosphate | cytoplasm | 3.1.3.37 | YKR043C [Seq_1778] | 21663798, 22672422
r_0225: ATP phosphoribosyltransferase | ATP + PRPP -> 5-phosphoribosyl-ATP + diphosphate | cytoplasm | 2.4.2.17 | YER055C [Seq_2064] | -
r_0910: phosphoribosyl-ATP pyrophosphatase | 5-phosphoribosyl-ATP + H2O -> 1-(5-phosphoribosyl)-5'-AMP + diphosphate + H+ | cytoplasm | 1.1.1.23, 3.5.4.19, 3.6.1.31 | YCL030C [Seq_801] | -
r_0909: phosphoribosyl-AMP cyclohydrolase | 1-(5-phosphoribosyl)-5'-AMP + H2O -> 1-(5-phospho-D-ribosyl)-5-[(5-phospho-D-ribosylamino)methylideneamino]imidazole-4-carboxamide | cytoplasm | 1.1.1.23, 3.5.4.19, 3.6.1.31 | YCL030C [Seq_801] | 7049842
r_0007: 1-(5-phosphoribosyl)-5-[(5-phosphoribosylamino)methylideneamino)imidazole-4-carboxamide isomerase | 1-(5-phospho-D-ribosyl)-5-[(5-phospho-D-ribosylamino)methylideneamino]imidazole-4-carboxamide -> 5-[(5-phospho-1-deoxy-D-ribulos-1-ylamino)methylideneamino]-1-(5-phospho-D-ribosyl)imidazole-4-carboxamide | cytoplasm | 5.3.1.16 | YIL020C [Seq_1789] | -
r_0563: Imidazole-glycerol-3-phosphate synthase | 5-[(5-phospho-1-deoxy-D-ribulos-1-ylamino)methylideneamino]-1-(5-phospho-D-ribosyl)imidazole-4-carboxamide + L-glutamine -> AICAR + D-erythro-1-(imidazol-4-yl)glycerol 3-phosphate + H+ + L-glutamate | cytoplasm | 2.4.2.-, 4.1.3.- | YBR248C [Seq_525] | -
r_0564: imidazoleglycerol-phosphate dehydratase | D-erythro-1-(imidazol-4-yl)glycerol 3-phosphate -> 3-(imidazol-4-yl)-2-oxopropyl dihydrogen phosphate + H2O | cytoplasm | 4.2.1.19 | YOR202W [Seq_4334] | -
r_0527: guanine phosphoribosyltransferase | guanine + PRPP -> diphosphate + GMP | cytoplasm | 2.4.2.8 | YDR399W [Seq_4628] | -
r_0562: hypoxanthine phosphoribosyltransferase (Hypoxanthine) | hypoxanthine + PRPP -> diphosphate + IMP | cytoplasm | 2.4.2.8 | YDR399W [Seq_4628] | -
r_0915: phosphoribosylpyrophosphate amidotransferase | H2O + L-glutamine + PRPP -> 5-phosphoribosylamine + diphosphate + L-glutamate | cytoplasm | 2.4.2.14 | YMR300C [Seq_2032] | -
r_0984: ribulose 5-phosphate 3-epimerase | D-ribulose 5-phosphate <-> D-xylulose 5-phosphate | cytoplasm | 5.1.3.1 | YJL121C [Seq_5197] | 9032985
r_0736: mevalonate kinase (ctp) | (R)-mevalonate + CTP -> (R)-5-phosphomevalonic acid + CDP + H+ | cytoplasm | 2.7.1.36 | YMR208W [Seq_891] | -
r_0795: nucleoside diphosphate kinase | ATP + CDP -> ADP + CTP | cytoplasm | 2.7.4.6 | YKL067W [Seq_3420] | -
r_0737: mevalonate kinase (gtp) | (R)-mevalonate + GTP -> (R)-5-phosphomevalonic acid + GDP + H+ | cytoplasm | 2.7.1.36 | YMR208W [Seq_891] | -
r_0738: mevalonate kinase (UTP) | (R)-mevalonate + UTP -> (R)-5-phosphomevalonic acid + H+ + UDP | cytoplasm | 2.7.1.36 | YMR208W [Seq_891] | -
r_0109: acetyl-CoA carboxylase, reaction | acetyl-CoA + ATP + bicarbonate -> ADP + H+ + malonyl-CoA + phosphate | cytoplasm | 6.3.4.14 | YDL141W [Seq_182] and YNR016C [Seq_219] | -
r_0716: malate synthase | acetyl-CoA + glyoxylate + H2O -> (S)-malate + CoA + H+ | cytoplasm | 2.3.3.9 | YNL117W [Seq_1577] or YNL117W [Seq_2236] | -
r_0020: 2-deoxy-D-arabino-heptulosonate 7-phosphate synthetase | D-erythrose 4-phosphate + H2O + phosphoenolpyruvate -> 7-phospho-2-dehydro-3-deoxy-D-arabino-heptonic acid + phosphate | mitochondrion | 2.5.1.54 | YDR035W [Seq_2417] or YBR249C [Seq_4899] | -
r_0022: 2-hexaprenyl-6-methoxyphenol monooxygenase | 2-hexaprenyl-6-methoxyphenol + oxygen -> 2-hexaprenyl-6-methoxy-1,4-benzoquinone + H2O | mitochondrion | 1.14.13.-, 2.1.1.114, 2.1.1.201, 2.1.1.64, 2.7.-.- | YDR204W [Seq_899] and YGL119W [Seq_370] and YGR255C [Seq_625] and YLR201C [Seq_4799] and YML110C [Seq_1271] and YOL096C [Seq_4208] and YOR125C [Seq_5200] | 15792955
r_0021: 2-hexaprenyl-6-methoxy-1,4-benzoquinone methyltransferase | 2-hexaprenyl-6-methoxy-1,4-benzoquinone + S-adenosyl-L-methionine -> 2-hexaprenyl-6-methoxy-3-methyl-1,4-benzoquinone + H+ + S-adenosyl-L-homocysteine | mitochondrion | 1.14.13.-, 2.1.1.114, 2.1.1.201, 2.1.1.64, 2.7.-.- | YDR204W [Seq_899] and YGL119W [Seq_370] and YGR255C [Seq_625] and YLR201C [Seq_4799] and YML110C [Seq_1271] and YOL096C [Seq_4208] and YOR125C [Seq_5200] | 15792955
r_0963: quinone oxidoreductase | 2-hexaprenyl-6-methoxy-3-methyl-1,4-benzoquinone + H+ + NADH + oxygen -> 2-hexaprenyl-5-hydroxy-6-methoxy-3-methyl-1,4-benzoquinone + H2O + NAD | mitochondrion | 1.14.13.-, 2.1.1.114, 2.1.1.201, 2.1.1.64, 2.7.-.- | YDR204W [Seq_899] and YGL119W [Seq_370] and YGR255C [Seq_625] and YLR201C [Seq_4799] and YML110C [Seq_1271] and YOL096C [Seq_4208] and YOR125C [Seq_5200] | -
r_0532: hexaprenyldihydroxybenzoate methyltransferase | 2-hexaprenyl-5-hydroxy-6-methoxy-3-methyl-1,4-benzoquinone + H+ + S-adenosyl-L-methionine -> S-adenosyl-L-homocysteine + ubiquinol-6 | mitochondrion | 1.14.13.-, 2.1.1.114, 2.1.1.201, 2.1.1.64, 2.7.-.- | YDR204W [Seq_899] and YGL119W [Seq_370] and YGR255C [Seq_625] and YLR201C [Seq_4799] and YML110C [Seq_1271] and YOL096C [Seq_4208] and YOR125C [Seq_5200] | -
r_0029: 2-oxo-4-methyl-3-carboxypentanoate decarboxylation | (2S)-2-isopropyl-3-oxosuccinate + H+ -> 4-methyl-2-oxopentanoate + CO2 | cytoplasm | 2.6.1.42 | YHR208W [Seq_584] | -
r_0030: 2-oxo-4-methyl-3-carboxypentanoate decarboxylation | (2S)-2-isopropyl-3-oxosuccinate + H+ -> 4-methyl-2-oxopentanoate + CO2 | mitochondrion | 2.6.1.42 | YHR208W [Seq_584] | -
r_0700: leucine transaminase | 2-oxoglutarate + L-leucine <-> 4-methyl-2-oxopentanoate + L-glutamate | mitochondrion | 2.6.1.42 | YHR208W [Seq_584] | 8798704
r_0118: acteylornithine transaminase | 2-acetamido-5-oxopentanoate + L-glutamate -> 2-oxoglutarate + N(2)-acetyl-L-ornithine | mitochondrion | 2.6.1.11 | YOL140W [Seq_1772] | -
r_0664: isoleucine transaminase | 2-oxoglutarate + L-isoleucine <-> (S)-3-methyl-2-oxopentanoate + L-glutamate | mitochondrion | 2.6.1.42 | YHR208W [Seq_584] | 8798704
r_0217: aspartate transaminase | L-glutamate + oxaloacetate -> 2-oxoglutarate + L-aspartate | mitochondrion | 2.6.1.1 | YKL106W [Seq_985] | 1482685
r_0682: L-erythro-4-hydroxyglutamate:2-oxoglutarate aminotransferase | 2-oxoglutarate + erythro-4-hydroxy-L-glutamic acid -> 4-hydroxy-2-oxoglutarate + L-glutamate | mitochondrion | 2.6.1.1 | YKL106W [Seq_985] | -
r_0480: glutamyl-tRNA synthetase | ATP + L-glutamate + tRNA(Glu) -> AMP + diphosphate + Glu-tRNA(Glu) | mitochondrion | 6.1.1.17 | YOL033W [Seq_854] | 7607232
r_0761: N-acteylglutamate synthase | acetyl-CoA + L-glutamate <-> CoA + H+ + N-acetyl-L-glutamate | mitochondrion | 2.3.1.1, 2.3.1.35 | YJL071W [Seq_4641] or YMR062C [Seq_3436] | -
r_0115: acetylglutamate kinase | ATP + N-acetyl-L-glutamate -> ADP + N-acetyl-L-gamma-glutamyl phosphate | mitochondrion | 1.2.1.38, 2.7.2.8 | YER069W [Seq_2968] | -
r_0759: N-acetyl-g-glutamyl-phosphate reductase | H+ + N-acetyl-L-gamma-glutamyl phosphate + NADPH -> 2-acetamido-5-oxopentanoate + NADP(+) + phosphate | mitochondrion | 1.2.1.38, 2.7.2.8 | YER069W [Seq_2968] | -
r_0175: aldehyde dehydrogenase (acetylaldehyde, NADP) | acetaldehyde + H2O + NADP(+) -> acetate + 2 H+ + NADPH | mitochondrion | 1.2.1.5 | YER073W [Seq_3997] | 15256563
r_0113: acetyl-CoA synthetase | acetate + ATP + CoA -> acetyl-CoA + AMP + diphosphate | mitochondrion | 6.2.1.1 | YAL054C [Seq_5400] or YAL054C [Seq_924] | -
r_0025: 2-isopropylmalate synthase | 3-methyl-2-oxobutanoate + acetyl-CoA + H2O -> 2-isopropylmalate + CoA + H+ | mitochondrion | 2.3.3.13 | YNL104C [Seq_1942] or YNL104C [Seq_2712] | 6090272
r_0104: acetyl-CoA C-acetyltransferase | 2 acetyl-CoA <-> acetoacetyl-CoA + CoA | mitochondrion | 2.3.1.9 | YPL028W [Seq_639] | -
r_0560: hydroxymethylglutaryl CoA synthase | acetoacetyl-CoA + acetyl-CoA + H2O -> 3-hydroxy-3-methylglutaryl-CoA + CoA + H+ | mitochondrion | 2.3.3.10 | YML126C [Seq_3494] | -
r_0108: acetyl-Coa carboxylase | acetyl-CoA + ATP + bicarbonate -> ADP + H+ + malonyl-CoA + phosphate | mitochondrion | 6.3.4.14, 6.4.1.2 | YNR016C [Seq_219] | 14761959
r_0300: citrate synthase | acetyl-CoA + H2O + oxaloacetate -> citrate + CoA + H+ | mitochondrion | 2.3.3.1 | YNR001C [Seq_3526] | 9140965
r_0302: citrate to cis-aconitate(3-) | citrate <-> cis-aconitate + H2O | mitochondrion | 4.2.1.3 | YJL200C [Seq_194] or YJL200C [Seq_5163] | 21623372
r_0280: cis-aconitate(3-) to isocitrate | cis-aconitate + H2O <-> isocitrate | mitochondrion | 4.2.1.3 | YJL200C [Seq_194] or YJL200C [Seq_5163] | 21623372
r_0658: isocitrate dehydrogenase (NAD+) | isocitrate + NAD -> 2-oxoglutarate + CO2 + NADH | mitochondrion | 1.1.1.41 | YNL037C [Seq_1869] and YOR136W [Seq_4432] | 1644826